Organism: Staphylococcus haemolyticus (strain JCSC1435)

Member: D-alanine--D-alanyl carrier protein ligase, gene dltA (SH2021), UniProt Q4L4U5, EC 6.2.1.54
  holo-[D-alanyl-carrier protein] + D-alanine + ATP = D-alanyl-[D-alanyl-carrier protein] + AMP + diphosphate [RHEA:55132]
  Location: Cytoplasm
  Function: Catalyzes the first step in the D-alanylation of lipoteichoic acid (LTA), the activation of D-alanine and its transfer onto the D-alanyl carrier protein (Dcp) DltC. In an ATP-dependent two-step reaction, forms a high energy D-alanyl-AMP intermediate, followed by transfer of the D-alanyl residue as a thiol ester to the phosphopantheinyl prosthetic group of the Dcp. D-alanylation of LTA plays an important role in modulating the properties of the cell wall in Gram-positive bacteria, influencing the net charge of the cell wall.
  Evidence for the pathway: by sequence model
Member: D-alanyl carrier protein, gene dltC (SH2019), UniProt Q4L4U7
  Location: Cytoplasm
  Function: Carrier protein involved in the D-alanylation of lipoteichoic acid (LTA). The loading of thioester-linked D-alanine onto DltC is catalyzed by D-alanine--D-alanyl carrier protein ligase DltA. The DltC-carried D-alanyl group is further transferred to cell membrane phosphatidylglycerol (PG) by forming an ester bond, probably catalyzed by DltD. D-alanylation of LTA plays an important role in modulating the properties of the cell wall in Gram-positive bacteria, influencing the net charge of the cell wall.
  Evidence for the pathway: by sequence model
Member: Proton-coupled antiporter flippase LtaA, gene ltaA (SH1943), UniProt Q4L523
  Location: Cell membrane; Multi-pass membrane protein
  Function: Proton-coupled antiporter flippase that catalyzes the translocation, from the inner to the outer leaflet of the cell membrane, of the lipid-linked disaccharide (anchor-LLD) that anchors lipoteichoic acids (LTA) to the cell membrane.
  Evidence for the pathway: by similarity
Member: Lipoteichoic acid synthase, gene ltaS (SH2179), UniProt Q4L4D7, EC 2.7.8.-
  Location: Cell membrane; Multi-pass membrane protein. [Processed glycerol phosphate lipoteichoic acid synthase]: Secreted
  Function: Catalyzes the polymerization of lipoteichoic acid (LTA) polyglycerol phosphate, a reaction that presumably uses phosphatidylglycerol (PG) as substrate. Is required for staphylococcal growth and cell division process (By similarity).

Pathway: lipoteichoic acid biosynthesis (cell wall biogenesis) in Staphylococcus haemolyticus (strain JCSC1435).
